Pathway: L-methionine biosynthesis via salvage pathway
Organism: Yersinia pestis (strain Pestoides F)

Class: Amino-acid biosynthesis

Sub-pathway: S-methyl-5-thio-alpha-D-ribose 1-phosphate from S-methyl-5'-thioadenosine (hydrolase route)
Step 1 of 2: 5'-methylthioadenosine/S-adenosylhomocysteine nucleosidase, gene mtnN (YPDSF_2974), UniProt A4TPX2, EC 3.2.2.9
  S-adenosyl-L-homocysteine + H2O = S-(5-deoxy-D-ribos-5-yl)-L-homocysteine + adenine [RHEA:17805]
  S-methyl-5'-thioadenosine + H2O = 5-(methylsulfanyl)-D-ribose + adenine [RHEA:13617]
  5'-deoxyadenosine + H2O => 5-deoxy-D-ribose + adenine [RHEA:29859]
  Function: Catalyzes the irreversible cleavage of the glycosidic bond in both 5'-methylthioadenosine (MTA) and S-adenosylhomocysteine (SAH/AdoHcy) to adenine and the corresponding thioribose, 5'-methylthioribose and S-ribosylhomocysteine, respectively. Also cleaves 5'-deoxyadenosine, a toxic by-product of radical S-adenosylmethionine (SAM) enzymes, into 5-deoxyribose and adenine. Thus, is required for in vivo function of the radical SAM enzymes biotin synthase and lipoic acid synthase, that are inhibited by 5'-deoxyadenosine accumulation.
  Evidence for the pathway: by sequence model
Step 2 of 2: Methylthioribose kinase, gene mtnK (YPDSF_2878), UniProt A4TPM8, EC 2.7.1.100
  5-(methylsulfanyl)-D-ribose + ATP = 5-(methylsulfanyl)-alpha-D-ribose 1-phosphate + ADP + H(+) [RHEA:22312]
  Evidence for the pathway: by sequence model

Sub-pathway: L-methionine from S-methyl-5-thio-alpha-D-ribose 1-phosphate
Step 1 of 6: Methylthioribose-1-phosphate isomerase, gene mtnA (YPDSF_2879), UniProt A4TPM9, EC 5.3.1.23
  5-(methylsulfanyl)-alpha-D-ribose 1-phosphate = 5-(methylsulfanyl)-D-ribulose 1-phosphate [RHEA:19989]
  Evidence for the pathway: by sequence model
Step 2 of 6: Methylthioribulose-1-phosphate dehydratase, gene mtnB (YPDSF_2882), UniProt A4TPN2, EC 4.2.1.109
  5-(methylsulfanyl)-D-ribulose 1-phosphate = 5-methylsulfanyl-2,3-dioxopentyl phosphate + H2O [RHEA:15549]
  Cofactors: Zn(2+)
  Function: Catalyzes the dehydration of methylthioribulose-1-phosphate (MTRu-1-P) into 2,3-diketo-5-methylthiopentyl-1-phosphate (DK-MTP-1-P).
  Evidence for the pathway: by sequence model
Step 3 of 6: Enolase-phosphatase E1, gene mtnC (YPDSF_2881), UniProt A4TPN1, EC 3.1.3.77
  5-methylsulfanyl-2,3-dioxopentyl phosphate + H2O = 1,2-dihydroxy-5-(methylsulfanyl)pent-1-en-3-one + phosphate [RHEA:21700]
  Cofactors: Mg(2+)
  Evidence for the pathway: by sequence model
Step 4 of 6: Enolase-phosphatase E1, gene mtnC (YPDSF_2881), UniProt A4TPN1, EC 3.1.3.77
  5-methylsulfanyl-2,3-dioxopentyl phosphate + H2O = 1,2-dihydroxy-5-(methylsulfanyl)pent-1-en-3-one + phosphate [RHEA:21700]
  Cofactors: Mg(2+)
  Function: Bifunctional enzyme that catalyzes the enolization of 2,3-diketo-5-methylthiopentyl-1-phosphate (DK-MTP-1-P) into the intermediate 2-hydroxy-3-keto-5-methylthiopentenyl-1-phosphate (HK-MTPenyl-1-P), which is then dephosphorylated to form the acireductone 1,2-dihydroxy-3-keto-5-methylthiopentene (DHK-MTPene).
  Evidence for the pathway: by sequence model
Step 5 of 6: Acireductone dioxygenase, gene mtnD (YPDSF_2880), UniProt A4TPN0, EC 1.13.11.54, 1.13.11.53
  1,2-dihydroxy-5-(methylsulfanyl)pent-1-en-3-one + O2 = 3-(methylsulfanyl)propanoate + CO + formate + 2 H(+) [RHEA:14161]
  1,2-dihydroxy-5-(methylsulfanyl)pent-1-en-3-one + O2 = 4-methylsulfanyl-2-oxobutanoate + formate + 2 H(+) [RHEA:24504]
  Cofactors: Fe(2+), Ni(2+)
  Function: Catalyzes 2 different reactions between oxygen and the acireductone 1,2-dihydroxy-3-keto-5-methylthiopentene (DHK-MTPene) depending upon the metal bound in the active site. Fe-containing acireductone dioxygenase (Fe-ARD) produces formate and 2-keto-4-methylthiobutyrate (KMTB), the alpha-ketoacid precursor of methionine in the methionine recycle pathway. Ni-containing acireductone dioxygenase (Ni-ARD) produces methylthiopropionate, carbon monoxide and formate, and does not lie on the methionine recycle pathway.
  Evidence for the pathway: by sequence model
